The Calcium Load-activated Calcium Channel (CLAC) Family (TC 1.A.106)

Transporter Classification Database family. Class 1: Channels/Pores; subclass 1.A: α-Type Channels.

Maintaining homeostasis of Ca2+ stores in the endoplasmic reticulum (ER) is crucial for proper Ca2+ signaling and key cellular functions. The Ca2+-release-activated Ca2+ (CRAC) channel is responsible for Ca2+ influx and refilling after store depletion. Transmembrane and coiled-coil domains protein 1 (TMCO1) is an ER transmembrane protein with 3 TMSs that actively prevents Ca2+ stores from overfilling, acting as a 'Cacium Load-activated Calcium channel' or 'CLAC' channel. TMCO1 undergoes reversible homotetramerization in response to ER Ca2+ overloading and disassembly upon Ca2+ depletion and forms a Ca2+-selective ion channel in liposomes. TMCO1 knockout mice reproduce the main clinical features of human cerebrofaciothoracic (CFT) dysplasia spectrum, a developmental disorder linked to TMCO1 dysfunction, and exhibit severe mishandling of ER Ca2+ in cells. Thus, TMCO1 provides a protective mechanism to prevent overfilling of ER stores with calcium ions (Wang et al. 2016). The CLAC Family was formerly the DUF106 Family.